Ortholog: formylmethanofuran dehydrogenase subunit A
KEGG ortholog K00200
Symbol: fwdA, fmdA
EC: 1.2.7.12

Reactions catalysed:
* Formylmethanofuran + 2 Oxidized ferredoxin + H2O <=> Methanofuran + 2 Reduced ferredoxin + CO2 + 2 H+ (R03015)
* Formylmethanofuran + H2O <=> Formate + Methanofuran (R08060)

Pathways:
* Methane metabolism (map00680)
* Metabolic pathways (map01100)
* Microbial metabolism in diverse environments (map01120)
* Carbon metabolism (map01200)

Modules:
* Methanogenesis, CO2 => methane (M00567)

Functional classification:
* Enzymes > 1. Oxidoreductases > 1.2  Acting on the aldehyde or oxo group of donors > 1.2.7  With an iron-sulfur protein as acceptor > 1.2.7.12  formylmethanofuran dehydrogenase

Cross-references:
* COG: COG1229
* GO: 0018493

References:
* Hochheimer A et al. The tungsten formylmethanofuran dehydrogenase from Methanobacterium thermoautotrophicum contains sequence motifs characteristic for enzymes containing molybdopterin dinucleotide. Eur J Biochem 234:910-20 (1995) PMID:8575452
* Vorholt JA et al. A polyferredoxin with eight [4Fe-4S] clusters as a subunit of molybdenum formylmethanofuran dehydrogenase from Methanosarcina barkeri. Eur J Biochem 236:309-17 (1996) PMID:8617280
